Plasma membrane ATPase proteolipid 1 (PMP1, YCR024C-A, UniProt P32903)

Organism: Saccharomyces cerevisiae S288C
Location: Cell membrane
General function: Involved in enzyme regulator activity

References:
PMID 1532582, PMID 1574125, PMID 14562106